Curated chemical-gene interactions, Comparative Toxicogenomics Database
Organism: Mus musculus

The compound results in decreased expression of mRNA:
- Acaa1a, Acadl, Acadm, Acox1, Acox2, Bcl2, Cpt1a, Cpt2, Crat, Ech1, Ehhadh, Hadha, Hsd17b4, Ppara, Ppargc1a, Slc25a20 (PMID 28871336)

The compound results in increased expression of mRNA:
- Apaf1, Bax, Col1a1, Col3a1, Col4a1, Fn1, Havcr1, Il1b, Il6, Slc27a2, Timp1, Timp2, Tnf, Vim (PMID 28871336)
- Tnfrsf11b (PMID 16121404)

The compound results in increased expression of protein:
- Acta2, Fn1, Slc27a2, Tgfb1 (PMID 28871336)
- Ifng, Nos2 (PMID 19818098)
- Tnfrsf11b (PMID 16121404)

The compound results in decreased expression of protein:
- Ccnd1, Ccnd3 (PMID 19789217)
- ACP5B (PMID 18496637)
- Il10 (PMID 19818098)

The compound results in decreased activity of protein:
- Alpl (PMID 18496637)

The compound results in decreased prenylation of protein:
- Rap1a (PMID 16675582)

The compound results in increased phosphorylation of protein:
- Smad3 (PMID 28871336)

Interactions in context:
- Fenofibrate inhibits the reaction [the compound results in decreased expression of ACOX1 mRNA] (PMID 28871336)
- SLC27A2 gene mutant form inhibits the reaction [the compound results in decreased expression of ACOX1 mRNA] (PMID 28871336)
- Fenofibrate inhibits the reaction [the compound results in decreased expression of ACOX2 mRNA] (PMID 28871336)
- SLC27A2 gene mutant form inhibits the reaction [the compound results in decreased expression of ACOX2 mRNA] (PMID 28871336)
- Fenofibrate inhibits the reaction [the compound results in increased expression of ACTA2 protein] (PMID 28871336)
- SLC27A2 gene mutant form inhibits the reaction [the compound results in increased expression of ACTA2 protein] (PMID 28871336)
- TNFRSF11B protein affects the reaction [the compound results in decreased activity of ALPL protein] (PMID 18496637)
- the compound inhibits the reaction [Freund's Adjuvant results in increased expression of ASIC1 mRNA] (PMID 16769263)
- [the compound co-treated with Doxorubicin] results in increased expression of BAX protein (PMID 19789217)
- [the compound co-treated with Doxorubicin] results in decreased expression of BCL2 protein (PMID 19789217)
- [the compound co-treated with Doxorubicin] results in increased activity of CASP3 protein (PMID 19789217)
- [the compound co-treated with Doxorubicin] results in increased activity of CASP8 protein (PMID 19789217)
- [the compound co-treated with Doxorubicin] results in increased activity of CASP9 protein (PMID 19789217)
- [the compound co-treated with Doxorubicin] results in decreased expression of CCNB1 protein (PMID 19789217)
- [the compound co-treated with Doxorubicin] results in decreased expression of CCND1 protein (PMID 19789217)
- [the compound co-treated with Doxorubicin] results in decreased expression of CCND3 protein (PMID 19789217)
- [the compound co-treated with Doxorubicin] results in decreased expression of CCNE1 protein (PMID 19789217)
- the compound results in increased abundance of [Guanosine Triphosphate binds to CDC42 protein] (PMID 16734383)
- [the compound co-treated with Doxorubicin] results in decreased expression of CDK2 protein (PMID 19789217)
- [the compound co-treated with Doxorubicin] results in decreased expression of CDK4 protein (PMID 19789217)
- Fenofibrate inhibits the reaction [the compound results in increased expression of COL1A1 mRNA] (PMID 28871336)
- SLC27A2 gene mutant form inhibits the reaction [the compound results in increased expression of COL1A1 mRNA] (PMID 28871336)
- Fenofibrate inhibits the reaction [the compound results in increased expression of COL3A1 mRNA] (PMID 28871336)
- SLC27A2 gene mutant form inhibits the reaction [the compound results in increased expression of COL3A1 mRNA] (PMID 28871336)
- Fenofibrate inhibits the reaction [the compound results in increased expression of COL4A1 mRNA] (PMID 28871336)
- SLC27A2 gene mutant form inhibits the reaction [the compound results in increased expression of COL4A1 mRNA] (PMID 28871336)
- Fenofibrate inhibits the reaction [the compound results in decreased expression of CPT1A mRNA] (PMID 28871336)
- SLC27A2 gene mutant form inhibits the reaction [the compound results in decreased expression of CPT1A mRNA] (PMID 28871336)
- Fenofibrate inhibits the reaction [the compound results in decreased expression of CPT2 mRNA] (PMID 28871336)
- SLC27A2 gene mutant form inhibits the reaction [the compound results in decreased expression of CPT2 mRNA] (PMID 28871336)
- Fenofibrate inhibits the reaction [the compound results in increased expression of FN1 protein] (PMID 28871336)
- SLC27A2 gene mutant form inhibits the reaction [the compound results in increased expression of FN1 mRNA] (PMID 28871336)
- SLC27A2 gene mutant form inhibits the reaction [the compound results in increased expression of FN1 protein] (PMID 28871336)
- the compound inhibits the reaction [Freund's Adjuvant results in increased expression of FOS protein] (PMID 16769263)
- SLC27A2 gene mutant form inhibits the reaction [the compound results in increased expression of IL6 mRNA] (PMID 28871336)
- the compound results in decreased expression of and results in decreased activity of MMP9 protein (PMID 15343380)
- [the compound results in increased expression of NOS2 protein] which results in increased chemical synthesis of Nitric Oxide (PMID 19818098)
- the compound promotes the reaction [[Imatinib Mesylate co-treated with Paclitaxel] results in decreased expression of PECAM1 protein] (PMID 15867366)
- Fenofibrate inhibits the reaction [the compound results in decreased expression of PPARA mRNA] (PMID 28871336)
- SLC27A2 gene mutant form inhibits the reaction [the compound results in decreased expression of PPARA mRNA] (PMID 28871336)
- Fenofibrate inhibits the reaction [the compound results in decreased expression of PPARGC1A mRNA] (PMID 28871336)
- SLC27A2 gene mutant form inhibits the reaction [the compound results in decreased expression of PPARGC1A mRNA] (PMID 28871336)
- the compound results in increased abundance of [Guanosine Triphosphate binds to RAC1 protein] (PMID 16734383)
- [the compound co-treated with Doxorubicin] results in decreased expression of RAP1A protein modified form (PMID 19789217)
- the compound results in increased abundance of [Guanosine Triphosphate binds to RHOA protein] (PMID 16734383)
- SLC27A2 gene mutant form inhibits the reaction [the compound results in increased expression of TIMP1 mRNA] (PMID 28871336)
- SLC27A2 gene mutant form inhibits the reaction [the compound results in increased expression of TIMP2 mRNA] (PMID 28871336)
- SLC27A2 gene mutant form inhibits the reaction [the compound results in increased expression of TNF mRNA] (PMID 28871336)
- SLC27A2 gene mutant form inhibits the reaction [the compound results in increased expression of VIM mRNA] (PMID 28871336)
- Fenofibrate inhibits the reaction [the compound results in increased expression of TIMP1 mRNA] (PMID 28871336)
- Fenofibrate inhibits the reaction [the compound results in increased expression of TIMP2 mRNA] (PMID 28871336)

Effects on cell and tissue processes:
- SLC27A1 gene mutant form inhibits the reaction [the compound results in decreased creatinine metabolic process], in Urine (PMID 28871336)
- SLC27A1 gene mutant form inhibits the reaction [[the compound results in decreased creatinine metabolic process] which results in decreased abundance of Creatinine], in Urine (PMID 28871336)
- the compound results in decreased creatinine metabolic process, in Urine (PMID 28871336)
- [the compound results in decreased creatinine metabolic process] which results in decreased abundance of Creatinine, in Urine (PMID 28871336)
- the compound results in increased MAPK cascade, in Macrophages, Cell Line (PMID 16734383)
- Fenofibrate inhibits the reaction [the compound results in increased positive regulation of collagen biosynthetic process], in Kidney Cortex (PMID 28871336)
- SLC27A1 gene mutant form inhibits the reaction [the compound results in increased positive regulation of collagen biosynthetic process], in Kidney Cortex (PMID 28871336)
- the compound results in increased positive regulation of collagen biosynthetic process, in Kidney Cortex (PMID 28871336)
- Fenofibrate inhibits the reaction [the compound results in increased positive regulation of lipid storage], in Kidney Tubules, Epithelium (PMID 28871336)
- SLC27A2 gene mutant form inhibits the reaction [the compound results in increased positive regulation of lipid storage], in Kidney Tubules, Epithelium (PMID 28871336)
- the compound results in increased positive regulation of lipid storage, in Kidney Tubules, Epithelium (PMID 28871336)
- the compound results in increased positive regulation of transforming growth factor beta receptor signaling pathway, in Kidney Cortex (PMID 28871336)
- the compound results in increased SMAD protein signal transduction, in Kidney Cortex (PMID 28871336)

Compound: Zoledronic Acid (MeSH D000077211)
